# Pdzrn3 (PDZ domain containing RING finger 3)

Organism: Mus musculus
Source: UbiBrowser, known E3 ligase substrates

E3 family: RING

Substrates (1):
- Musk (muscle, skeletal, receptor tyrosine kinase): PMID 22199232
